Dioxindole (cpd08012) in ModelSEED biochemistry

formula C8H7NO2, charge 0, mass 149.0; SMILES Oc1[nH]c2ccccc2c1O; InChIKey PGNRLPTYNKQQDY-UHFFFAOYSA-N

Synonyms: 1,3-Dihydro-3-hydroxy-2H-indol-2-one; 3-Hydroxy-indolin-2-one; 3-Hydroxyindolin-2-one; 3-hydroxy-1,3-dihydro-2H-indol-2-one; 3-hydroxy-2-indolinone; 3-hydroxyindolin-2-one; 3-hydroxyoxindole

KEGG C11130; MetaCyc CPD-6362; ChEBI 28536

Formed in:
- NADPH + O2 + H+ + Indolin-2-one => H2O + NADP + Dioxindole (rxn05130, EC 1.14.13.138)
- 2 H+ + 3-OH-2-oxindole-3-acetate <=> Acetate + Dioxindole (rxn23880)
- O2 + H+ + Indolin-2-one + NADH-P-OR-NOP <=> H2O + Dioxindole + NAD-P-OR-NOP (rxn24188, EC 1.14.13.138)
- NADH + O2 + H+ + Indolin-2-one => H2O + NAD + Dioxindole (rxn37272, EC 1.14.13.138)
- O2 + Indolin-2-one + Reduced flavin <=> H2O + H+ + Dioxindole + Flavin (rxn41995, EC 1.14.14.157)
- 3-OH-2-oxindole-3-acetate + Donor-H2 <=> Acetate + Dioxindole + Acceptor (rxn45764)
- O2 + Indolin-2-one + reduced [NADPH--hemoprotein reductase] <=> H2O + H+ + Dioxindole + oxidized [NADPH--hemoprotein reductase] (rxn50035)
- NADPH + H+ + Isatin <=> NADP + Dioxindole (rxn56560)
Consumed in:
- NADPH + O2 + H+ + Dioxindole => H2O + NADP + HBOA (rxn05131, EC 1.14.13.139)
- Dioxindole => 2 H+ + Isatin (rxn23881)
- O2 + H+ + Dioxindole + NADH-P-OR-NOP <=> H2O + HBOA + NAD-P-OR-NOP (rxn24190, EC 1.14.13.139)
- NADH + O2 + H+ + Dioxindole => H2O + NAD + HBOA (rxn37273, EC 1.14.13.139)
- O2 + Dioxindole + Reduced flavin <=> H2O + H+ + HBOA + Flavin (rxn45293, EC 1.14.14.109)
- Dioxindole + Acceptor <=> Isatin + Donor-H2 (rxn47975)
- O2 + Dioxindole + reduced [NADPH--hemoprotein reductase] <=> H2O + H+ + HBOA + oxidized [NADPH--hemoprotein reductase] (rxn50036)